MNXR171064: reaction in the MetaNetX namespace

Reaction: AH2 (MNXM1105763) + alstonine (MNXM491419) = A (MNXM35) + dihydroalstonine (MNXM746755)
Not balanced or not checked.
Compounds:
- AH2 (MNXM1105763; chebi:17499), H4*, charge 0, SMILES [H][*]([H])([H])[H]
- alstonine (MNXM491419; chebi:142530), C21H21N2O3, charge 1, SMILES COC(=O)C1=CO[C@@H](C)[C@@H]2C[N+]3=CC=C4C5=CC=CC=C5NC4=C3C[C@H]12
- A (MNXM35; chebi:13193), H4*, charge 0, SMILES [H][*]([H])([H])[H]
- dihydroalstonine (MNXM746755; chebi:142534), C21H23N2O3, charge 1, SMILES COC(=O)C1=CO[C@@H](C)[C@@H]2C[N+]3=CCC4=C(NC5=CC=CC=C54)[C@@H]3C[C@H]12

The same reaction in each source database:
- Rhea 58208: dihydroalstonine + A = alstonine + AH2
